Reaction: UDP + H(+) + 4-O-(beta-D-glucosyl)-trans-4-sinapoyl alcohol = UDP-alpha-D-glucose + sinapyl alcohol
Mass and charge balanced.
Compounds:
- UDP (MNXM1102128; chebi:58223), C9H11N2O12P2, charge -3, SMILES O=C1C=CN([C@@H]2O[C@H](COP(=O)([O-])OP(=O)([O-])[O-])[C@@H](O)[C@H]2O)C(=O)N1
- H(+) (MNXM1; mnx:PROTON), H, charge 1, SMILES [H+]
- 4-O-(beta-D-glucosyl)-trans-4-sinapoyl alcohol (MNXM6446; chebi:9380), C17H24O9, charge 0, SMILES COC1=CC(/C=C/CO)=CC(OC)=C1O[C@@H]1O[C@H](CO)[C@@H](O)[C@H](O)[C@H]1O
- UDP-alpha-D-glucose (MNXM1364019; chebi:58885), C15H22N2O17P2, charge -2, SMILES O=C1C=CN([C@@H]2O[C@H](COP(=O)([O-])OP(=O)([O-])O[C@H]3O[C@H](CO)[C@@H](O)[C@H](O)[C@H]3O)[C@@H](O)[C@H]2O)C(=O)N1
- sinapyl alcohol (MNXM1368946; chebi:28813), C11H14O4, charge 0, SMILES COC1=CC(C=CCO)=CC(OC)=C1O

The same reaction in each source database:
- SABIO-RK: UDPglucose + Sinapyl alcohol = UDP + Syringin

Names: coniferyl-alcohol glucosyltransferase
EC numbers: 2.4.1.111 (coniferyl-alcohol glucosyltransferase)
Source identifiers: SABIO-RK 3388
MetaNetX MNXR198224
